# SARS-CoV INNATE RESPONSE TO dsRNA
Organism: Homo sapiens
SIGNOR pathway: SIGNOR-SCISOVG

Double-stranded RNA (dsRNA) is generated during replication of positive -strand RNA and DNA viruses. The innate immune response pathway is activated in response to HCoV infection by dsRNA-sensing molecules that reside in the cytoplasm of host cells. Once these sensors are activated, they interact with the mitochondrial membrane protein MAVS (mitochondrial antiviral) which in turn stimulates the activation of the TBK1 and IKKɛ kinases. Once activated, these kinases upregulate the activity of crucial transcription factors including interferon regulatory factor 3 (IRF3) and nuclear factor kappa-light-chain-enhancer of activated B cells (NF-κB). Both IRF3 and NF-kB synergistically promote the immune response and the production of type I interferons (IFN-Is). Several viral proteins have been shown to modulate this response. The molecular mechanisms however are not understood

Causal relations, from stimulus to outcome:
- ORF4b (Non-structural protein ORF4b, Betacoronavirus England 1) down-regulates the activity of TBK1 by binding.
  Evidence (PMID 26631542; Homo sapiens, HEK-293 cell): Previous studies have shown that MERS-CoV ORF4b antagonizes the early antiviral alpha/beta interferon (IFN-α/β) response, which may significantly contribute to MERS-CoV pathogenesis; however, the underlying mechanism is poorly understood. Here, we found that ORF4b in the cytoplasm could specifically bind to TANK binding kinase 1 (TBK1) and IκB kinase epsilon (IKKε), suppress the molecular interaction between mitochondrial antiviral signaling protein (MAVS) and IKKε, and inhibit IFN regulatory factor 3 (IRF3) phosphorylation and subsequent IFN-β production. these results indicate that MERS-CoV ORF4b inhibits the induction of type I IFN through a direct interaction with IKKε/TBK1 in the cytoplasm
- ORF4b (Non-structural protein ORF4b, Betacoronavirus England 1) down-regulates the activity of IKBKE by binding.
  Evidence (PMID 26631542; Homo sapiens): Previous studies have shown that MERS-CoV ORF4b antagonizes the early antiviral alpha/beta interferon (IFN-α/β) response, which may significantly contribute to MERS-CoV pathogenesis; however, the underlying mechanism is poorly understood. Here, we found that ORF4b in the cytoplasm could specifically bind to TANK binding kinase 1 (TBK1) and IκB kinase epsilon (IKKε), suppress the molecular interaction between mitochondrial antiviral signaling protein (MAVS) and IKKε, and inhibit IFN regulatory factor 3 (IRF3) phosphorylation and subsequent IFN-β production. these results indicate that MERS-CoV ORF4b inhibits the induction of type I IFN through a direct interaction with IKKε/TBK1 in the cytoplasm
- Host translation inhibitor nsp1 (Replicase polyprotein 1ab, Severe acute respiratory syndrome-related coronavirus) down-regulates the activity of IRF3 [nuclear factor] (indirect).
  Evidence (PMID 17715225; Homo sapiens): SARS-CoV nsp1 inhibits virus-dependent activation of IRF3 and IRF7.
- Papain-like proteinase (Replicase polyprotein 1ab, Severe acute respiratory syndrome-related coronavirus) down-regulates the activity of IRF3 [nuclear factor] by deubiquitination.
  Evidence (PMID 25481026; Homo sapiens): Here we show that PLpro also inhibits IRF3 activation at a step after phosphorylation and that this inhibition is dependent on the de-ubiquitination (DUB) activity of PLpro. We found that PLpro is able to block the type I IFN induction of a constitutively active IRF3, but does not inhibit IRF3 dimerization, nuclear localization or DNA binding. However, inhibition of PLpro's DUB activity by mutagenesis blocked the IRF3 inhibition activity of PLpro, suggesting a role for IRF3 ubiquitination in induction of a type I IFN innate immune response.
- Papain-like proteinase (Replicase polyprotein 1ab, Severe acute respiratory syndrome-related coronavirus) down-regulates the activity of STING1 by binding.
  Evidence (PMID 22312431; Homo sapiens): Here we show that human coronavirus (HCoV) NL63 and severe acute respiratory syndrome (SARS) CoV papain-like proteases (PLP) antagonize innate immune signaling mediated by STING (stimulator of interferon genes, also known as MITA/ERIS/MYPS). STING resides in the endoplasmic reticulum and upon activation, forms dimers which assemble with MAVS, TBK-1 and IKKε, leading to IRF-3 activation and subsequent induction of interferon (IFN). We found that expression of the membrane anchored PLP domain from human HCoV-NL63 (PLP2-TM) or SARS-CoV (PLpro-TM) inhibits STING-mediated activation of IRF-3 nuclear translocation and induction of IRF-3 dependent promoters. Both catalytically active and inactive forms of CoV PLPs co-immunoprecipitated with STING
- Uridylate-specific endoribonuclease (Replicase polyprotein 1ab, Severe acute respiratory syndrome-related coronavirus) down-regulates the activity of IFIH1 (indirect).
  Evidence (PMID 28158275; Homo sapiens): Here we show that the coronavirus endonuclease (EndoU) activity is key to prevent early induction of double-stranded RNA (dsRNA) host cell responses. Replication of EndoU-deficient coronaviruses is greatly attenuated in vivo and severely restricted in primary cells even during the early phase of the infection. Collectively our results demonstrate that the coronavirus EndoU efficiently prevents simultaneous activation of host cell dsRNA sensors, such as Mda5, OAS and PKR. It is thus tempting to propose that viral dsRNA represents the natural substrate of the coronavirus EndoU. However, it remains to be determined which kind of viral dsRNA is cleaved by the EndoU or triggers Mda5, OAS, and PKR activation.
- M (Membrane protein, Severe acute respiratory syndrome coronavirus 2) down-regulates the activity of MAVS by binding.
  Evidence (PMID 33110251; Homo sapiens, HEK-293 cell): Here, we identified SARS-CoV-2 membrane glycoprotein M as a negative regulator of the innate immune response. We found that the M protein interacted with the central adaptor protein MAVS in the innate immune response pathways. This interaction impaired MAVS aggregation and its recruitment of downstream TRAF3, TBK1, and IRF3, leading to attenuation of the innate antiviral response. Our findings reveal a mechanism by which SARS-CoV-2 evades the innate immune response and suggest that the M protein of SARS-CoV-2 is a potential target for the development of SARS-CoV-2 interventions.
- 6 (ORF6 protein, Severe acute respiratory syndrome coronavirus 2) down-regulates the activity of DDX58 (indirect).
  Evidence (PMID 32529952; Homo sapiens): Orf6 of both SARS-CoV and SARS-CoV-2 were able to inhibit type I (IFNα2 and IFNβ) and type III (IFNλ1 and IFNλ2/3) interferons secretion into cell culture supernatant upon Sendai virus infection (Figure 2(I–L)).Interferon beta luciferase assay showed that orf6 of both viruses were able to effectively inhibit RIG-I induced interferon production (Figure 2(B)). These altogether supported the notion that SARS-CoV-2 is a potent interferon antagonist.
- Non-structural protein 6 (Replicase polyprotein 1ab, Severe acute respiratory syndrome coronavirus 2) down-regulates the activity of TBK1 by binding.
  Evidence (PMID 32979938; Homo sapiens): We use unbiased screening to identify SARS-CoV-2 proteins that antagonize type I interferon (IFN-I) response. We found three proteins that antagonize IFN-I production via distinct mechanisms: nonstructural protein 6 (nsp6) binds TANK binding kinase 1 (TBK1) to suppress interferon regulatory factor 3 (IRF3) phosphorylation, nsp13 binds and blocks TBK1 phosphorylation, and open reading frame 6 (ORF6) binds importin Karyopherin α 2 (KPNA2) to inhibit IRF3 nuclear translocation. the results indicate that (1) nsp6 binds to TBK1 without affecting TBK1 phosphorylation, but the nsp6/TBK1 interaction decreases IRF3 phosphorylation, which leads to reduced IFN-β production; and (2) nsp13 binds and inhibits TBK1 phosphorylation, resulting in decreased IRF3 activation and IFN-β production (Figure 2F).
- Helicase (Replicase polyprotein 1ab, Severe acute respiratory syndrome coronavirus 2) down-regulates the activity of TBK1 by binding.
  Evidence (PMID 32979938; Homo sapiens, HEK-293 cell): We use unbiased screening to identify SARS-CoV-2 proteins that antagonize type I interferon (IFN-I) response. We found three proteins that antagonize IFN-I production via distinct mechanisms: nonstructural protein 6 (nsp6) binds TANK binding kinase 1 (TBK1) to suppress interferon regulatory factor 3 (IRF3) phosphorylation, nsp13 binds and blocks TBK1 phosphorylation, and open reading frame 6 (ORF6) binds importin Karyopherin α 2 (KPNA2) to inhibit IRF3 nuclear translocation. the results indicate that (1) nsp6 binds to TBK1 without affecting TBK1 phosphorylation, but the nsp6/TBK1 interaction decreases IRF3 phosphorylation, which leads to reduced IFN-β production; and (2) nsp13 binds and inhibits TBK1 phosphorylation, resulting in decreased IRF3 activation and IFN-β production (Figure 2F).
- N (Nucleoprotein, Severe acute respiratory syndrome-related coronavirus) down-regulates the activity of NfKb-p65/p50 (complex) [nuclear factor] (indirect).
  Evidence (PMID 17108024; Homo sapiens): The data presented here indicate that N protein inhibits interferon production, while ORF 3b and ORF 6 proteins are able to inhibit both interferon production and interferon signaling. IRF-3 activation is inhibited in cells that express ORF 3b, ORF 6, or N protein, and NF-κB is inhibited in cells expressing N protein.
- N (Nucleoprotein, Severe acute respiratory syndrome-related coronavirus) down-regulates the activity of IRF3 [nuclear factor] (indirect).
  Evidence (PMID 17108024; Homo sapiens): The data presented here indicate that N protein inhibits interferon production, while ORF 3b and ORF 6 proteins are able to inhibit both interferon production and interferon signaling. IRF-3 activation is inhibited in cells that express ORF 3b, ORF 6, or N protein, and NF-κB is inhibited in cells expressing N protein.ORF 3b, ORF 6, and N proteins all effectively inhibit phosphorylation of IRF-3.SARS-CoV ORF 3b, ORF 6, and N proteins all inhibit activation of IRF-3 by phosphorylation and binding of IRF-3 to a promoter with IRF-3 binding sites.
- 3b (ORF3b protein, Severe acute respiratory syndrome-related coronavirus) down-regulates the activity of IRF3 [nuclear factor] (indirect).
  Evidence (PMID 17108024; Homo sapiens): The data presented here indicate that N protein inhibits interferon production, while ORF 3b and ORF 6 proteins are able to inhibit both interferon production and interferon signaling. IRF-3 activation is inhibited in cells that express ORF 3b, ORF 6, or N protein, and NF-κB is inhibited in cells expressing N protein.ORF 3b, ORF 6, and N proteins all effectively inhibit phosphorylation of IRF-3.SARS-CoV ORF 3b, ORF 6, and N proteins all inhibit activation of IRF-3 by phosphorylation and binding of IRF-3 to a promoter with IRF-3 binding sites.
- 6 (ORF6 protein, Severe acute respiratory syndrome-related coronavirus) down-regulates the activity of IRF3 [nuclear factor] (indirect).
  Evidence (PMID 17108024; Homo sapiens): The data presented here indicate that N protein inhibits interferon production, while ORF 3b and ORF 6 proteins are able to inhibit both interferon production and interferon signaling. IRF-3 activation is inhibited in cells that express ORF 3b, ORF 6, or N protein, and NF-κB is inhibited in cells expressing N protein.ORF 3b, ORF 6, and N proteins all effectively inhibit phosphorylation of IRF-3.SARS-CoV ORF 3b, ORF 6, and N proteins all inhibit activation of IRF-3 by phosphorylation and binding of IRF-3 to a promoter with IRF-3 binding sites.
- 6 (ORF6 protein, Severe acute respiratory syndrome-related coronavirus) down-regulates the activity of DDX58 (indirect).
  Evidence (PMID 32529952; Homo sapiens): Orf6 of both SARS-CoV and SARS-CoV-2 were able to inhibit type I (IFNα2 and IFNβ) and type III (IFNλ1 and IFNλ2/3) interferons secretion into cell culture supernatant upon Sendai virus infection (Figure 2(I–L)).Interferon beta luciferase assay showed that orf6 of both viruses were able to effectively inhibit RIG-I induced interferon production (Figure 2(B)). These altogether supported the notion that SARS-CoV-2 is a potent interferon antagonist.
- 9b (ORF9b protein, Severe acute respiratory syndrome-related coronavirus) destabilizes MAVS (indirect).
  Evidence (PMID 25135833; Homo sapiens): SARS-coronavirus Open Reading frame-9b Suppresses Innate Immunity by Targeting Mitochondria and the MAVS/TRAF3/TRAF6 Signalosome. Acting on mitochondria, ORF-9b targets the mitochondrial-associated adaptor molecule MAVS signalosome by usurping PCBP2 and the HECT domain E3 ligase AIP4 to trigger the degradation of MAVS, TRAF3, and TRAF 6.
- 8a (ORF8a protein, Severe acute respiratory syndrome-related coronavirus) down-regulates the activity of IRF3 [nuclear factor] by binding.
  Evidence (PMID 29294448; Homo sapiens): Accessory proteins 8b and 8ab of severe acute respiratory syndrome coronavirus suppress the interferon signaling pathway by mediating ubiquitin-dependent rapid degradation of interferon regulatory factor 3.We also found that proteins 8b and 8ab could physically interact with IRF3. Overexpression of 8b and 8ab resulted in the reduction of poly (I:C)-induced IRF3 dimerization and inhibition of the IFN-β signaling pathway.
- 8b (ORF8b protein, Severe acute respiratory syndrome-related coronavirus) down-regulates the activity of IRF3 [nuclear factor] by binding.
  Evidence (PMID 29294448; Homo sapiens): Accessory proteins 8b and 8ab of severe acute respiratory syndrome coronavirus suppress the interferon signaling pathway by mediating ubiquitin-dependent rapid degradation of interferon regulatory factor 3.We also found that proteins 8b and 8ab could physically interact with IRF3. This counteracting effect was partially mediated by protein 8b/8ab-induced degradation of IRF3 in a ubiquitin-proteasome-dependent manner. Taken together, we propose that SARS-CoV may exploit the unique functions of proteins 8b and 8ab as novel mechanisms to overcome the effect of IFN response during virus infection..
- Viral_replication (stimulus) up-regulates Viral_dsRNA (stimulus) (indirect).
  Evidence (PMID 31226023; Homo sapiens): Double-stranded RNA (dsRNA), a common intermediate during the replication of DNA and RNA viruses.
- DDX58 (Antiviral innate immune response receptor RIG-I) up-regulates the activity of MAVS by binding.
  Evidence (PMID 19052324; Homo sapiens): Initially, RIG-I and MDA5 sense dsRNA in the cytoplasm, produced as a by-product of RNA virus replication.Once one or both of these sensors are activated, they interact with a mitochondrial membrane protein called MAVS (mitochondrial antiviral) (also called IPS1, Cardif, and VISA). They signal to the mitochondrial membrane protein MAVS, which in turn activates the kinases TBK1 and IKKɛ.
- IKBKE (Inhibitor of nuclear factor kappa-B kinase subunit epsilon) up-regulates the activity of TBK1 by binding.
  Evidence (PMID 24622840; Homo sapiens): STING recruits TBK1 and IKKε and forms the TBK1-IKKε complex via the association with TRAF3. The TBK1 complex induces the phosphorylation, dimerization, and nuclear translocation of IRF3.
- MAVS (Mitochondrial antiviral-signaling protein) up-regulates the activity of IKBKE by binding.
  Evidence (PMID 25636800; Homo sapiens): After ligand binding, cGAS and RIG-I signal through respective adaptor proteins STING and MAVS to recruit the kinases IKK and TBK1, which then activate the transcription factors NF-κB and interferon regulatory factor 3 (IRF3), respectively.
- MAVS up-regulates the activity of TBK1 by binding.
  Evidence (PMID 25636800; Homo sapiens): After ligand binding, cGAS and RIG-I signal through respective adaptor proteins STING and MAVS to recruit the kinases IKK and TBK1, which then activate the transcription factors NF-κB and interferon regulatory factor 3 (IRF3), respectively.
- MAVS up-regulates the activity of IRF3 [nuclear factor] by binding.
  Evidence (PMID 25636800; Homo sapiens): Phosphorylated MAVS and STING then bind to a positively charged surface of interferon regulatory factor 3 (IRF3) and thereby recruit IRF3 for its phosphorylation and activation by TBK1.
- MAVS up-regulates the activity of STING1 by binding.
  Evidence (PMID 24622840; Homo sapiens): MAVS also interacts with STING that locates at the ER (endoplasmic reticulum), and induces the ubiquitination and dimerization of STING. The activated STING recruits TBK1 and IRF3 and contributes to the phosphorylation of IRF3 mediated by TBK1.
- STING1 (Stimulator of interferon genes protein) up-regulates the activity of TBK1 by binding.
  Evidence (PMID 24622840; Homo sapiens): MAVS also interacts with STING that locates at the ER (endoplasmic reticulum), and induces the ubiquitination and dimerization of STING. The activated STING recruits TBK1 and IRF3 and contributes to the phosphorylation of IRF3 mediated by TBK1.
- IFIH1 (Interferon-induced helicase C domain-containing protein 1) up-regulates the activity of MAVS by binding.
  Evidence (PMID 19052324; Homo sapiens): Initially, RIG-I and MDA5 sense dsRNA in the cytoplasm, produced as a by-product of RNA virus replication.Once one or both of these sensors are activated, they interact with a mitochondrial membrane protein called MAVS (mitochondrial antiviral) (also called IPS1, Cardif, and VISA). They signal to the mitochondrial membrane protein MAVS, which in turn activates the kinases TBK1 and IKKɛ.
- TBK1 (Serine/threonine-protein kinase TBK1) up-regulates the activity of IRF3 [nuclear factor] by phosphorylation at Ser386 (ARVGGASsLENTVDL), Ser398 (VDLHISNsHPLSLTS), Thr404 (NSHPLSLtSDQYKAY), Ser396 (NTVDLHIsNSHPLSL), Ser405 (SHPLSLTsDQYKAYL), Ser385 (MARVGGAsSLENTVD).
  Evidence (PMID 18440553; in vitro): Virus-induced phosphoactivation of irf-3, thought to be mediated directly or indirectly by ikk? And/or tbk1 occurs in the c-terminal region of irf-3 at seven ser/thr residues, 385sslentvdlhisnshplslts405 (fig. 1a).Within This region, irf-3 has two phosphorylation sites: site 1 includes ser385 and ser386, whereas site 2 includes ser396, ser398, ser402, ser405, and thr404.
  Evidence (PMID 24622840; Homo sapiens): STING recruits TBK1 and IKKε and forms the TBK1-IKKε complex via the association with TRAF3. The TBK1 complex induces the phosphorylation, dimerization, and nuclear translocation of IRF3.
  Evidence (PMID 14679297; Homo sapiens, T-lymphocyte): We show that purified recombinant ikk-epsilon and tbk1 directly phosphorylate the critical serine residues in irf3 allowing its translocation into the nucleus and production of interferon type i.
- TBK1 up-regulates the activity of IKBKE by binding.
  Evidence (PMID 18353649; Homo sapiens): Whereas nemo assembles some but not all ikk complexes [12,13], recent reports provide strong experimental evidence for a role of tank [also called traf-interacting protein (i-traf)], nak-associated protein (nap1) and similar to nap1 tbk1 adaptor (sintbad) in the assembly of tbk1 and ikk-e kinase complexes that phosphorylate irf3 and irf7 and promote type i ifn gene induction
- TBK1 up-regulates the activity of NfKb-p65/p50 (complex) [nuclear factor] by phosphorylation.
  Evidence (PMID 15489227; Homo sapiens): Constitutive and interleukin-1-inducible Phosphorylation of p65 NF-{kappa}B at Serine 536 Is Mediated by Multiple Protein Kinases Including I{kappa}B Kinase (IKK)-{alpha}, IKK{beta}, IKK{epsilon}, TRAF Family Member-Associated (TANK)-binding Kinase 1 (TBK1). Overexpressed ikkepsilon and tbk1 phosphorylate ser-536 in vivo and in vitro.
- Viral_dsRNA (stimulus) up-regulates IFIH1.
  Evidence (PMID 19052324; Homo sapiens): Initially, RIG-I and MDA5 sense dsRNA in the cytoplasm, produced as a by-product of RNA virus replication.Once one or both of these sensors are activated, they interact with a mitochondrial membrane protein called MAVS (mitochondrial antiviral) (also called IPS1, Cardif, and VISA). They signal to the mitochondrial membrane protein MAVS, which in turn activates the kinases TBK1 and IKKɛ.
- Viral_dsRNA (stimulus) up-regulates DDX58.
  Evidence (PMID 19052324; Homo sapiens): Initially, RIG-I and MDA5 sense dsRNA in the cytoplasm, produced as a by-product of RNA virus replication.Once one or both of these sensors are activated, they interact with a mitochondrial membrane protein called MAVS (mitochondrial antiviral) (also called IPS1, Cardif, and VISA). They signal to the mitochondrial membrane protein MAVS, which in turn activates the kinases TBK1 and IKKɛ.
- Viral_dsRNA (stimulus) up-regulates DDX1 (indirect).
  Evidence (PMID 21703541; Mus musculus): We demonstrated here that DDX1-DDX21-DHX36 represents a dsRNA sensor that uses the adaptor molecule TRIF to activate the NF-κB pathway and type I IFN responses in dendritic cells. Our study suggests that the DDX1-DDX21-DHX36 complex represents this missing poly I:C sensor, which uses DDX1 to bind poly I:C and uses DDX21 and DXH36 to bind TRIF. Poly I:C is a synthetic form of RNA that mimics double-stranded viral RNA.
- IRF3 (Interferon regulatory factor 3) [nuclear factor] increases the expression of Interferon-type-I (protein family) [extracellular] by transcriptional regulation (indirect).
  Evidence (PMID 20610653; Mus musculus): Type 1 IFNs are induced in a cell type-specific manner through Toll-like receptor and RIG-I-like receptor pathways, both of which activate interferon regulatory factors (IRFs) and nuclear factor _B (NF-_B) transcription factors.
- IRF3 [nuclear factor] up-regulates Immune_response (phenotype) (indirect).
  Evidence (PMID 12692549; Homo sapiens): The transcription factors interferon regulatory factor 3 (IRF3) and NF-B are required for the expression of many genes involved in the innate immune response.
- NfKb-p65/p50 (complex: NFKB1, RELA) [nuclear factor] up-regulates Inflammation (phenotype) (indirect).
  Evidence (PMID 20457564; Homo sapiens): The nuclear factor NF-kappaB pathway has long been considered a prototypical proinflammatory signaling pathway, largely based on the role of NF-kappaB in the expression of proinflammatory genes including cytokines, chemokines, and adhesion molecules.
- NfKb-p65/p50 (complex) [nuclear factor] up-regulates Immune_response (phenotype) (indirect).
  Evidence (PMID 12692549; Homo sapiens): The transcription factors interferon regulatory factor 3 (IRF3) and NF-B are required for the expression of many genes involved in the innate immune response.
- DDX1 (ATP-dependent RNA helicase DDX1) up-regulates the activity of DDX21 by binding.
  Evidence (PMID 21703541; Mus musculus): We demonstrated here that DDX1-DDX21-DHX36 represents a dsRNA sensor that uses the adaptor molecule TRIF to activate the NF-κB pathway and type I IFN responses in dendritic cells. Our study suggests that the DDX1-DDX21-DHX36 complex represents this missing poly I:C sensor, which uses DDX1 to bind poly I:C and uses DDX21 and DXH36 to bind TRIF. Poly I:C is a synthetic form of RNA that mimics double-stranded viral RNA.
- DDX21 (Nucleolar RNA helicase 2) up-regulates the activity of TICAM1 by binding.
  Evidence (PMID 21703541; Mus musculus): We demonstrated here that DDX1-DDX21-DHX36 represents a dsRNA sensor that uses the adaptor molecule TRIF to activate the NF-κB pathway and type I IFN responses in dendritic cells. Our study suggests that the DDX1-DDX21-DHX36 complex represents this missing poly I:C sensor, which uses DDX1 to bind poly I:C and uses DDX21 and DXH36 to bind TRIF. Poly I:C is a synthetic form of RNA that mimics double-stranded viral RNA.
- TICAM1 (TIR domain-containing adapter molecule 1) up-regulates the activity of RIPK1 by binding.
  Evidence (PMID 20404851; Homo sapiens): TRIF also recruits the adaptor RIP1 through the distinct RIP homotypic interaction motif. RIP1 undergoes K63-linked polyubiquitination after stimulation by TLR3 agonists, and this modification is required for NF-_B activation.
- RIPK1 (Receptor-interacting serine/threonine-protein kinase 1) up-regulates the activity of IKK-complex (complex) by binding.
  Evidence (PMID 10795740; Mus musculus, fibroblast): We found that TNF-R1-mediated IKK activation requires both RIP and TRAF2 proteins. Although TRAF2 or RIP can be independently recruited to the TNF-R1 complex, neither one of them alone is capable of transducing the TNF signal that leads to IKK activation
- IKK-complex (complex: IKBKB, CHUK, IKBKG) up-regulates NfKb-p65/p50 (complex) [nuclear factor] by phosphorylation.
  Evidence (PMID 19609947; Homo sapiens, HEK-293 cell): Our data suggest that the stimulation of nfkb by akt is dependent on the phosphorylation of p65 at s534, mediated by ikk (ikb kinase) alfa and beta.

Genes: 3b, 6, 8a, 8b, 9b, CHUK, DDX1, DDX21, IFIH1, IFNA1, IFNA10, IFNA14, IFNA16, IFNA17, IFNA2, IFNA21, IFNA4, IFNA5, IFNA6, IFNA7, IFNA8, IFNB1, IFNK, IFNW1, IKBKB, IKBKE, IKBKG, IRF3, M, MAVS, N, NFKB1, ORF4b, RELA, RIGI, RIPK1, STING1, TBK1, TICAM1, rep